Transcription factor: TAF4 (TATA-box binding protein associated factor 4)
Species: Homo sapiens
Database: OmniPath curated transcription factor targets

Targets, with the resources that list them (2):
- ATF7 (activating transcription factor 7): CollecTRI, TRRUST; PMID 16205117
- CDKN1A (cyclin dependent kinase inhibitor 1A): CollecTRI, TRRUST; PMID 17996705
